# ATP:deoxynucleoside-phosphate phosphotransferase
KEGG reaction R04267

## Equation
ATP + Deoxynucleoside 5'-phosphate <=> ADP + 2'-Deoxyribonucleoside diphosphate

## Compounds
* ATP (C00002, C10H16N5O13P3)
* ADP (C00008, C10H15N5O10P2)
* Deoxynucleoside 5'-phosphate (C00676, C5H10O6PR)
* 2'-Deoxyribonucleoside diphosphate (C04232, C5H11O9P2R)

## Substrate-product pairs
* ATP / ADP (RC00002)
* Deoxynucleoside 5'-phosphate / 2'-Deoxyribonucleoside diphosphate (RC00002)

## Enzymes
* (deoxy)nucleoside-phosphate kinase (EC 2.7.4.13)

## Cross-references
* RHEA: 11219
